Mechanisms of acquired-resistance to vemurafenib
Reactivation of Mitogen-activated Protein Kinase (MAPK) Pathway by FGF Receptor 3 (FGFR3)/Ras Mediates Resistance to Vemurafenib in Human B-RAF V600E Mutant Melanoma . Vipin Yadav, et al. J Biol Chem. 2012 Aug 10;287(33):28087-28098. PMC3431627, F7

Potential mechanisms of acquired-resistance to vemurafenib. Two major mechanisms, compensatory mechanism and genetic mutation, potentially contribute to acquired-resistance to vemurafenib in B-RAF V600E melanoma. Compensatory mechanism of acquired-resistance primarily involves Ras activation in response to upstream RTKs signaling such as FGFR3, PDGFRβ, or IGF-1R. Ras activation induces resistance to B-RAF inhibition primarily by reactivation of RAF/MEK/ERK pathway, and activation of alternate signaling pathways such as PI3K/Akt in certain context (, ). In addition, COT activation was also reported as a potential compensatory mechanism to compromise B-RAF inhibition (). A second major resistant mechanism is vemurafenib treatment-induced genetic mutations that result in reactivation of ERK signaling. The mutations identified to date include N-Ras Q61K/R (), MEK C121S (), or K-Ras K117N ().

Text mining of the figure suggests these Homo sapiens genes: NRAS, PDGFRB, FGFR3, IGF1R, KRAS, BRAF
